CAMK1D
Type: protein
Organism: Homo sapiens
Identifier: Q8IU85
Protein name: Calcium/calmodulin-dependent protein kinase type 1D

Curated causal relations that act on it:
- CAMKK1 (Calcium/calmodulin-dependent protein kinase kinase 1) up-regulates the activity of CAMK1D by phosphorylation at Thr180 (GKGDVMStACGTPGY).
  Evidence (PMID 12935886; HeLa cell): CaM-KIdelta exhibits Ca(2+)/CaM-dependent activity that is enhanced (approximately 30-fold) in vitro by phosphorylation of its Thr180 by CaM-K kinase (CaM-KK)alpha, consistent with detection of CaM-KIdelta-activating activity in HeLa cells.   This sustained activation of CaM-KIdelta was completely abolished by Thr180Ala mutation and inhibited by CaM-KK inhibitor, STO-609, indicating a functional CaM-KK/CaM-KIdelta cascade in HeLa cells.